EC 1.14.13.226: acetone monooxygenase (methyl acetate-forming) (BRENDA)
Reaction: acetone + NADPH + H+ + O2 = methyl acetate + NADP+ + H2O
Class: Oxidoreductases > Acting on paired donors, with incorporation or reduction of molecular oxygen > With NADH or NADPH as one donor, and incorporation of one atom of oxygen into the other donor
Synonyms: AcmA
MetaCyc pathways: propane degradation I

Protein in Gordonia sp. TY-5: acmA (A1IHE6) [Kotani 2007]
Natural substrates and products in Gordonia sp. TY-5: acetone + NADPH + H+ + O2 -> methyl acetate + NADP+ + H2O (product: enzyme catalyzes stoichiometric conversion of acetone to methyl acetate with consumption of NADPH) [Kotani 2007]
Substrates and products in Gordonia sp. TY-5: butan-2-one + NADPH + H+ + O2 -> methyl propanoate + NADP+ + H2O (82% of the activity with acetone) [Kotani 2007]; cyclobutanone + NADPH + H+ + O2 -> ? + NADP+ + H2O (131% of the activity with acetone) [Kotani 2007]; cyclohexanone + NADPH + H+ + O2 -> ? + NADP+ + H2O (135% of the activity with acetone) [Kotani 2007]; cyclopentanone + NADPH + H+ + O2 -> ? + NADP+ + H2O (170% of the activity with acetone) [Kotani 2007]; decan-2-one + NADPH + H+ + O2 -> methyl nonanoate + NADP+ + H2O (173% of the activity with acetone) [Kotani 2007]; heptan-2-one + NADPH + H+ + O2 -> methyl hexanoate + NADP+ + H2O (80.7% of the activity with acetone) [Kotani 2007]; nonan-2-one + NADPH + H+ + O2 -> methyl octanoate + NADP+ + H2O (186% of the activity with acetone) [Kotani 2007]; octan-2-one + NADPH + H+ + O2 -> methyl heptanoate + NADP+ + H2O (128% of the activity with acetone) [Kotani 2007]; pentan-2-one + NADPH + H+ + O2 -> methyl butanoate + NADP+ + H2O (45% of the activity with acetone) [Kotani 2007]
Cofactors in Gordonia sp. TY-5: no cofactor: NADH [Kotani 2007]; NADPH [Kotani 2007]
Subunits in Gordonia sp. TY-5: tetramer (4 * 63000, SDS-PAGE) [Kotani 2007]
Molecular weight in Gordonia sp. TY-5: 63000 Da (4 * 63000, SDS-PAGE) [Kotani 2007]; 230000 Da (gel filtration) [Kotani 2007]
pH optimum in Gordonia sp. TY-5: 8.5 [Kotani 2007]
Temperature optimum in Gordonia sp. TY-5: 35 °C [Kotani 2007]

References:
[Kotani 2007] Kotani, T.; Yurimoto, H.; Kato, N.; Sakai, Y. Novel acetone metabolism in a propane-utilizing bacterium, Gordonia sp. strain TY-5 (2007), J. Bacteriol., 189, 886-893.